Escherichia coli serotype O:21/Salmonella enterica serotype O:38 O antigen biosynthesis

Organisms with evidence: Bacillus subtilis subsp. subtilis str. 168, Escherichia coli str. K-12 substr. MG1655, Staphylococcus aureus, Bacillus spizizenii str. W23, Escherichia coli, Escherichia coli O157:H7
Source: MetaCyc
The source copy stores no step order; order and directions below are inferred from shared metabolites.

Reactions in order:
1. UDP-N-acetyl-α-D-glucosamine + di-trans,octa-cis-undecaprenyl phosphate => N-acetyl-α-D-glucosaminyldiphospho-ditrans,octacis-undecaprenol + UMP (EC 2.7.8.33; GLCNACPTRANS-RXN)
   enzyme: UDP-N-acetylglucosamine—undecaprenyl-phosphate N-acetylglucosaminephosphotransferase [Bacillus subtilis], encoded by tagO (BSU35530); inhibited by a tunicamycin; located in plasma membrane (sensu Gram-positive Bacteria)
   enzyme: UDP-N-acetylglucosamine—undecaprenyl-phosphate N-acetylglucosaminephosphotransferase [Escherichia coli], encoded by rfe (b3784); cofactors: Mg2+; activated by CHAPS; inhibited by a tunicamycin; located in inner membrane (sensu Gram-negative Bacteria), cell wall (sensu Gram-negative Bacteria)
   enzyme: UDP-N-acetylglucosamine—undecaprenyl-phosphate N-acetylglucosaminephosphotransferase [Staphylococcus aureus], encoded by tarO (X5EH87); inhibited by a tunicamycin
   enzyme: undecaprenyl-phosphate N-acetylglucosaminyl 1-phosphate transferase [Bacillus subtilis], encoded by tarO (Q3V4K4); inhibited by a tunicamycin
   enzyme: UDP-N-acetylglucosamine—undecaprenyl-phosphate N-acetylglucosaminephosphotransferase, gene not recorded
   enzyme: UDP-N-acetylglucosamine-undecaprenyl-phosphate N-acetylglucosaminephosphotransferase [Escherichia coli], encoded by wecA
2. N-acetyl-α-D-glucosaminyldiphospho-ditrans,octacis-undecaprenol => N-acetyl-α-D-galactosaminyldiphospho-ditrans,octacis-undecaprenol (EC 5.1.3.26; RXN-14572)
   enzyme: N-acetyl-α-D-glucosaminyl-diphospho-ditrans,octacis-undecaprenol 4-epimerase [Escherichia coli], encoded by gnu (Q4KXC7), gnu (Z3206)
3. UDP-α-D-glucose + N-acetyl-α-D-galactosaminyldiphospho-ditrans,octacis-undecaprenol => UDP + beta-D-Glc-(1->3)-alpha-D-GalNAc-PP-Und + H+ (EC 2.4.1.-; RXN-21948)
   enzyme: UDP-glucose:alpha-D-GalNAc-PP-Und beta-(1,3)-glucosyltransferase, gene not recorded
4. UDP-α-D-galactose + beta-D-Glc-(1->3)-alpha-D-GalNAc-PP-Und => UDP + beta-D-Gal-(1->4)-beta-D-Glc-(1->3)-alpha-D-GalNAc-PP-Und + H+ (EC 2.4.1.-; RXN-21954)
   enzyme: UDP-Gal:beta-D-Glc-(1,3)-alpha-D-GalNAc-PP-Und beta-(1,4)-galactosyltransferase, gene not recorded
5. UDP-N-acetyl-α-D-glucosamine + beta-D-Gal-(1->4)-beta-D-Glc-(1->3)-alpha-D-GalNAc-PP-Und => UDP + beta-D-Gal-(1->4)-[beta-D-GlcNAc-(1->2)]-beta-D-Glc-(1->3)-alpha-D-GalNAc-PP-Und + H+ (EC 2.4.1.-; RXN-21953)
   enzyme: UDP-GlcNAc:beta-D-Gal-(1,4)-beta-D-Glc-(1,3)-alpha-D-GalNAc-PP-Und beta-(1,4)-N-acetylglucosaminyltransferase, gene not recorded
6. UDP-α-D-galactose + beta-D-Gal-(1->4)-[beta-D-GlcNAc-(1->2)]-beta-D-Glc-(1->3)-alpha-D-GalNAc-PP-Und => UDP + beta-D-Gal-(1->4)-beta-D-Gal-(1->4)-[beta-D-GlcNAc-(1->2)]-beta-D-Glc-(1->3)-alpha-D-GalNAc-PP-Und + H+ (EC 2.4.1.-; RXN-22187)
   enzyme: UDP-Gal:beta-D-Gal-(1,4)-[beta-D-GlcNAc-(1,2)]-beta-D-Glc-(1,3)-alpha-D-GalNAc-PP-Und beta-(1,4)-galactosyltransferase, gene not recorded
7. beta-D-Gal-(1->4)-beta-D-Gal-(1->4)-[beta-D-GlcNAc-(1->2)]-beta-D-Glc-(1->3)-alpha-D-GalNAc-PP-Und + H+ [out] => beta-D-Gal-(1->4)-beta-D-Gal-(1->4)-[beta-D-GlcNAc-(1->2)]-beta-D-Glc-(1->3)-alpha-D-GalNAc-PP-Und [out] + H+ (RXN-22188)
   enzyme: Salmonella enterica O:38 antigen repeat unit flippase, gene not recorded
8. 2 beta-D-Gal-(1->4)-beta-D-Gal-(1->4)-[beta-D-GlcNAc-(1->2)]-beta-D-Glc-(1->3)-alpha-D-GalNAc-PP-Und => Escherichia coli serotype O:21 O antigen + di-trans,octa-cis-undecaprenyl diphosphate + H+ (EC 2.4.99.-; RXN-22189)
   enzyme: Salmonella enterica O:38 antigen polymerase, gene not recorded
   follows step 6

Genes (5): tagO, rfe, tarO, wecA, gnu

Identifier: PWY-8235
Synonyms: Salmonella enterica group P O antigen biosynthesis
Pathway class: O-Antigen Biosynthesis
Expected taxonomic range: Bacteria
